Organism: Escherichia coli str. K-12 substr. MG1655
Source: Abasy Atlas

Activated targets (5):
- rsd (b3995), regulator of σ70 (σD), stationary phase protein: strong evidence
- yciG (b1259), predicted protein: strong evidence
- yciF (b1258), putative structural protein: strong evidence
- yciE (b1257), conserved protein: strong evidence
- rmf (b0953), ribosome modulation factor: strong evidence

Repressed targets (1):
- mcbA (b0806), protein involved in colanic acid production: strong evidence

Regulon: mcbR regulon
Regulator gene: b1450, DNA-binding transcriptional dual regulator McbR
